LRG1 (Homo sapiens): relations recorded in Comparative Toxicogenomics Database
Pathway Commons computed the links between genes from records about chemicals. Many just mean that two genes share a chemical or a treatment in the cited papers.

LRG1 controls expression of HAVCR1 [PMID 34677723]; NOX4 [PMID 34677723].
LRG1 has its expression controlled by TGFB1 [PMID 30165855].
LRG1 has its state changed by ABCG2 [PMID 23896426, 37660740]; ATOX1 [PMID 23896426, 32278528]; ATP7A [PMID 11350187, 14985339, 15467011, 15923132, 21336677, 23345593 and 5 more]; ATP7B [PMID 16549536, 23896426, 24368744, 24522273, 32278528]; CLDN3 [PMID 23053666, 23896426]; CLDN4 [PMID 23053666, 23896426]; ESR1 [PMID 23896426, 31689473]; GCLC [PMID 23896426]; MT1A [PMID 22995156, 23896426]; MT2A [PMID 20303360, 21328412, 23896426]; MTHFR [PMID 23896426, 24583748]; SCO1 [PMID 21563821, 23896426]; SCO2 [PMID 21563821, 23345593, 23896426]; SELENBP1 [PMID 23720494, 23896426]; SLC11A2 [PMID 12388109, 22562489, 23896426, 28904291]; SLC31A1 [PMID 23896426, 25594011, 32278528]; SLC31A2 [PMID 23896426, 24522273]; SLC39A14 [PMID 23896426, 28904291]; SLC39A8 [PMID 22345571, 23896426, 26102734, 34822840]; SLC47A1 [PMID 23896426, 27871888]; SLC47A2 [PMID 23896426, 27871888]; SLC8A1 [PMID 10329968, 23896426]; SMIM1 [PMID 23720494, 23896426]; TNF [PMID 22345571, 23896426]; TRPM7 [PMID 23896426, 32080757].
LRG1 has its state changed by TRPV5 [PMID 23896426, 23968883]; TRPV6 [PMID 21146870, 23896426, 23968883].
LRG1 is affected by 17beta-estradiol [PMID 15289156, 19484750, 22217510, 30165855, 31614463]; 2,3,7,8-tetrachlorodibenzodioxine [PMID 21632981]; Copper; N(alpha)-methyl-L-tryptophan [PMID 31054353]; aflatoxin B1 [PMID 19770486, 27153756]; all-trans-retinoic acid [PMID 23830798, 33167477]; aristolochic acid A [PMID 34677723]; atrazine [PMID 22378314]; benzo[a]pyrene [PMID 19770486, 20064835, 20106945, 21632981, 21839799, 27901495 and 1 more]; bisphenol A [PMID 31601247]; cadmium atom; cadmium dichloride [PMID 26472689]; cisplatin [PMID 27594783]; copper(II) sulfate [PMID 19549813]; cyclosporin A [PMID 20106945, 25562108]; daidzein [PMID 27424125]; daidzein 7-O-beta-D-glucoside [PMID 27424125]; ethylparaben [PMID 37690743]; genistein [PMID 27424125]; genistein 7-O-beta-D-glucoside [PMID 27424125]; glycitein [PMID 27424125]; glycitin [PMID 27424125]; nickel atom; norethisterone acetate [PMID 22217510]; paracetamol [PMID 21420995].
LRG1 is affected by perfluorononanoic acid [PMID 32588087]; phenobarbital [PMID 19159669, 23091169]; protein kinase inhibitor [PMID 28003376]; quercetin [PMID 21632981]; silicon dioxide [PMID 25895662]; sodium arsenite [PMID 17450228, 34032870]; sulforaphane [PMID 26833863]; triclosan [PMID 30510588]; valproic acid [PMID 29154799]; zoledronic acid [PMID 24714768].